MNXR117399: reaction in the MetaNetX namespace

Reaction: 6-(acylmethyl)-4-hydroxy-2H-pyran-2-one (MNXM11844) + NADPH (MNXM738702) = POLY-HYDROXYLATED-TETRAKETIDE-PYRONE (MNXM21044) + NADP(+) (MNXM5)
Not balanced or not checked.
Compounds:
- 6-(acylmethyl)-4-hydroxy-2H-pyran-2-one (MNXM11844; chebi:85511), C7H5O4*, charge 0, SMILES [*]C(=O)CC1=CC(O)=CC(=O)O1
- NADPH (MNXM738702; chebi:57783), C21H26N7O17P3, charge -4, SMILES NC(=O)C1=CN([C@@H]2O[C@H](COP(=O)([O-])OP(=O)([O-])OC[C@H]3O[C@@H](N4C=NC5=C4N=CN=C5N)[C@H](OP(=O)([O-])[O-])[C@@H]3O)[C@@H](O)[C@H]2O)C=CC1
- POLY-HYDROXYLATED-TETRAKETIDE-PYRONE (MNXM21044; seedM:cpd27801), C7H7O4*, charge 0, SMILES [*]C(O)CC1=CC(O)=CC(=O)O1
- NADP(+) (MNXM5; chebi:58349), C21H25N7O17P3, charge -3, SMILES NC(=O)C1=CC=C[N+]([C@@H]2O[C@H](COP(=O)([O-])OP(=O)([O-])OC[C@H]3O[C@@H](N4C=NC5=C4N=CN=C5N)[C@H](OP(=O)([O-])[O-])[C@@H]3O)[C@@H](O)[C@H]2O)=C1

The same reaction in each source database:
- ModelSEED rxn44913: NADP + POLY-HYDROXYLATED-TETRAKETIDE-PYRONE = NADPH + 2 H+ + HYDROXYLATED-TETRAKETIDE-PYRONE
